Organism: Methanothermobacter thermautotrophicus (strain ATCC 29096 / DSM 1053 / JCM 10044 / NBRC 100330 / Delta H) (Methanobacterium thermoautotrophicum)

Member: Archaetidylserine synthase, gene MTH_1027, UniProt O27106, EC 2.7.8.38
  CDP-2,3-bis-O-(geranylgeranyl)-sn-glycerol + L-serine = archaetidylserine + CMP + H(+) [RHEA:35439] PMID:12562787
  CDP-2,3-bis-O-(phytanyl)-sn-glycerol + L-serine = 2,3-bis-O-phytanyl-sn-glycero-3-phospho-L-serine + CMP + H(+) [RHEA:37367] PMID:12562787
  Regulation: Activated by Mn(2+) ions.
  Location: Membrane; Multi-pass membrane protein
  Function: Involved in the lipid biosynthesis. Catalyzes the formation of unsaturated archaetidylserine from CDP-unsaturated archaeol and L-serine. Activity with ester-linked substrate analogs containing straight aliphatic chains (typical bacterial substrates) is two to three times higher than that with the corresponding ether-type substrate (typical archaeal substrates). Both enantiomers of CDP-unsaturated archaeols with ether-linked geranylgeranyl chains and CDP-saturated archaeol with ether-linked phytanyl chains are similarly active. The enzyme also accepts D-serine, although activity is only about third of that with L-serine.
Member: Digeranylgeranylglyceryl phosphate synthase, gene MTH_1098, UniProt O27170, EC 2.5.1.42
  sn-3-O-(geranylgeranyl)glycerol 1-phosphate + (2E,6E,10E)-geranylgeranyl diphosphate = 2,3-bis-O-(geranylgeranyl)-sn-glycerol 1-phosphate + diphosphate [RHEA:18109]
  Cofactors: Mg(2+)
  Location: Cell membrane; Multi-pass membrane protein
Member: Digeranylgeranylglycerophospholipid reductase 2, gene MTH_1718, UniProt O27753, EC 1.3.-.-
  a 2,3-bis-O-(geranylgeranyl)-sn-glycerol 1-phospholipid + 8 AH2 => a 2,3-bis-O-phytanyl-sn-glycerol 1-phospholipid + 8 A [RHEA:64376]
  2,3-bis-O-(geranylgeranyl)-sn-glycerol 1-phosphate + 8 AH2 => 2,3-bis-O-(phytanyl)-sn-glycerol 1-phosphate + 8 A [RHEA:64368]
  CDP-2,3-bis-O-(geranylgeranyl)-sn-glycerol + 8 AH2 => CDP-2,3-bis-O-(phytanyl)-sn-glycerol + 8 A [RHEA:84207]
  archaetidylserine + 8 AH2 => 2,3-bis-O-phytanyl-sn-glycero-3-phospho-L-serine + 8 A [RHEA:84215]
  Cofactors: FAD
  Function: Is involved in the reduction of 2,3-digeranylgeranylglycerophospholipids (unsaturated archaeols) into 2,3-diphytanylglycerophospholipids (saturated archaeols) in the biosynthesis of archaeal membrane lipids. Catalyzes the formation of archaetidic acid (2,3-di-O-phytanyl-sn-glyceryl phosphate) from 2,3-di-O-geranylgeranylglyceryl phosphate (DGGGP) via the hydrogenation of each double bond of the isoprenoid chains. Is also probably able to reduce double bonds of geranyl groups in CDP-2,3-bis-O-(geranylgeranyl)-sn-glycerol and archaetidylserine, thus acting at various stages in the biosynthesis of archaeal membrane lipids.
  Evidence for the pathway: by sequence model
Member: Digeranylgeranylglycerophospholipid reductase 1, gene MTH_277, UniProt O26377, EC 1.3.-.-
  a 2,3-bis-O-(geranylgeranyl)-sn-glycerol 1-phospholipid + 8 AH2 => a 2,3-bis-O-phytanyl-sn-glycerol 1-phospholipid + 8 A [RHEA:64376]
  2,3-bis-O-(geranylgeranyl)-sn-glycerol 1-phosphate + 8 AH2 => 2,3-bis-O-(phytanyl)-sn-glycerol 1-phosphate + 8 A [RHEA:64368]
  CDP-2,3-bis-O-(geranylgeranyl)-sn-glycerol + 8 AH2 => CDP-2,3-bis-O-(phytanyl)-sn-glycerol + 8 A [RHEA:84207]
  archaetidylserine + 8 AH2 => 2,3-bis-O-phytanyl-sn-glycero-3-phospho-L-serine + 8 A [RHEA:84215]
  Cofactors: FAD
  Evidence for the pathway: by sequence model
Member: Geranylgeranylglyceryl phosphate synthase, gene MTH_552, UniProt O26652, EC 2.5.1.41
  sn-glycerol 1-phosphate + (2E,6E,10E)-geranylgeranyl diphosphate = sn-3-O-(geranylgeranyl)glycerol 1-phosphate + diphosphate [RHEA:23404] PMID:24684232
  Cofactors: Mg(2+)
  Location: Cytoplasm
  Function: Prenyltransferase that catalyzes the transfer of the geranylgeranyl moiety of geranylgeranyl diphosphate (GGPP) to the C3 hydroxyl of sn-glycerol-1-phosphate (G1P). This reaction is the first ether-bond-formation step in the biosynthesis of archaeal membrane lipids.
  Evidence for the pathway: by sequence model
Member: CDP-archaeol synthase, gene carS (MTH_832), UniProt O26920, EC 2.7.7.67
  2,3-bis-O-(geranylgeranyl)-sn-glycerol 1-phosphate + CTP + H(+) = CDP-2,3-bis-O-(geranylgeranyl)-sn-glycerol + diphosphate [RHEA:25690]
  Cofactors: Mg(2+)
  Location: Cell membrane; Multi-pass membrane protein
  Evidence for the pathway: by sequence model
Member: Glycerol-1-phosphate dehydrogenase [NAD(P)+], gene egsA (MTH_610), UniProt P72010, EC 1.1.1.261
  sn-glycerol 1-phosphate + NAD(+) = dihydroxyacetone phosphate + NADH + H(+) [RHEA:21412] PMID:9348086
  sn-glycerol 1-phosphate + NADP(+) = dihydroxyacetone phosphate + NADPH + H(+) [RHEA:21416] PMID:9348086
  Cofactors: Zn(2+)
  Regulation: Partially inhibited by divalent metal cations such as Co(2+), Cu(2+) and Ni(2+).
  Location: Cytoplasm
  Function: Catalyzes the NAD(P)H-dependent reduction of dihydroxyacetonephosphate (DHAP or glycerone phosphate) to glycerol 1-phosphate (G1P). The G1P thus generated is used as the glycerophosphate backbone of phospholipids in the cellular membranes of Archaea. Is also able to catalyze the reverse reaction, i.e. the NAD(P)(+)-dependent oxidation of G1P but not of G3P. Is not active toward glycerol, dihydroxyacetone, glyceraldehyde-3-phosphate, glyceraldehyde and glycerol-2-phosphate.

Pathway: glycerophospholipid metabolism (membrane lipid metabolism) in Methanothermobacter thermautotrophicus (strain ATCC 29096 / DSM 1053 / JCM 10044 / NBRC 100330 / Delta H) (Methanobacterium thermoautotrophicum).
